Organism: Pseudomonas aeruginosa UCBPP-PA14
EC: 2.3.1.41

Reactions catalysed
a malonyl-[acp] + Glutaryl-[acp] methyl ester  => a holo-[acyl-carrier protein] + Carbon dioxide + 3-Ketopimeloyl-[acp] methyl ester

Function
Catalyzes the condensation reaction of fatty acid synthesis by the addition to an acyl acceptor of two carbons from malonyl-ACP. Specific for elongation from C-10 to unsaturated C-16 and C-18 fatty acids.

Enzyme or complex: beta-ketoacyl-[acyl-carrier-protein] synthase II (3-oxoacyl-[acyl-carrier-protein] synthase 1, fabB, UniProt Q02K94)